Data on one enzyme class from the literature (BRENDA) (part 1 of 17)
Reaction: D-glyceraldehyde 3-phosphate + phosphate + NAD+ = 3-phospho-D-glyceroyl phosphate + NADH + H+
Reaction and mechanism in Homo sapiens: D-glyceraldehyde 3-phosphate + phosphate + NAD+ = 3-phospho-D-glyceroyl phosphate + NADH + H+ (ordered ter bi mechanism characterized by the sequential addition of NAD+, glyceraldehyde 3-phosphate and phosphate to the enzyme and the sequential release of 3-phospho-D-glyceroyl phosphate and NADH from the enzyme) [Wang 1980]
Natural substrates and products in Homo sapiens: D-glyceraldehyde 3-phosphate + phosphate + NAD+ -> 3-phospho-D-glyceroyl phosphate + NADH (glycolytic enzyme) [Tso 1985, Wang 1980]; enzyme is regulated by ATP and by D-glyceraldehyde 3-phosphate [Wang 1980]; classical glycolytic protein involved exclusively in cytosolic energy production [Mazzola 2003]; additional information; comment, then products: hypoxia upregulates the glycolytic enzymes glyceraldehyde-3-phosphate dehydrogenase in endothelial cells through a 5'-hypoxic regulatory element. Cell-specific patterns of HIF-1alpha and HIF-2alpha expression lead to cell-specific gene upregulation during hypoxia (not stated) [Graven 2003]; D-glyceraldehyde 3-phosphate + phosphate + NAD+ <=> 3-phospho-D-glyceroyl phosphate + NADH + H+ [Ismail 2005, Arutyunova 2013, Kuravsky 2014, Kuravsky 2015, Maurer 2015, Margaryan 2015]; D-glyceraldehyde 3-phosphate + phosphate + NAD+ -> 3-phospho-D-glyceroyl phosphate + NADH + H+ [Jenkins 2006, Omodeo Sale 2005, Chaikuad 2011, Guido 2010, Kishimoto 2016, Zhang 2017, Qvit 2016, Kunjithapatham 2015, Danshina 2016, Kosova 2015, Suzuki 2015, Ding 2021, Barinova 2017]; GAPDH interacts with DNA damages, such as uracil [Kosova 2015]; the enzyme interacts directly with the D-serine synthetic enzyme serine racemase, SRR. Glyceraldehyde-3-phosphate (G3P) augments the SRR-GAPDH interaction in a dose-dependent manner, whereas NAD+ and its reduced form, NADH, inhibit the interaction [Suzuki 2015]
Substrates and products in Homo sapiens: 3-phospho-D-glyceroyl phosphate + NADH <=> D-glyceraldehyde 3-phosphate + phosphate + NAD+ [Lambeir 1991, Ryzlak 1988, Heinz 1982]; D-glyceraldehyde 3-phosphate + phosphate + NAD+ <=> 3-phospho-D-glyceroyl phosphate + NADH [Lambeir 1991, Ryzlak 1988, Heinz 1982]; D-glyceraldehyde 3-phosphate + phosphate + NAD+ -> 3-phospho-D-glyceroyl phosphate + NADH [Rogalski 1989, Tso 1985, Wang 1980, Eby 1979, Harris 1976, Patra 2009, Koelln 2010, Chaikuad 2011, Guido 2010]; acetaldehyde + phosphate + NAD+ -> acetyl phosphate + NADH (enzyme form E6.6 shows 27% of the activity with D-glyceraldehyde 3-phosphate, enzyme form E6.8 shows 9% of the activity with D-glyceraldehyde 3-phosphate, enzyme form E8.5 shows 6% of the actity with D-glyceraldehyde 3-phosphate, enzyme form E9.0 shows 0.4% of the activity with D-glyceraldehyde 3-phosphate) [Ryzlak 1988]; butyraldehyde + phosphate + NAD+ -> butyryl phosphate + NADH (enzyme form E6.6 shows 10% of the activity with D-glyceraldehyde 3-phosphate, enzyme form E6.8 shows 15% of the activity with D-glyceraldehyde 3-phosphate, enzyme form E8.5 shows 12% of the actity with D-glyceraldehyde 3-phosphate, enzyme form E9.0 shows 0.9% of the activity with D-glyceraldehyde 3-phosphate) [Ryzlak 1988]; DL-glyceraldehyde + phosphate + NAD+ -> D-glyceroyl phosphate + NADH (enzyme form E6.6 shows no activity, enzyme form E6.8 shows 2.5% of the activity with D-glyceraldehyde 3-phosphate, enzyme form E8.5 shows 30% of the actity with D-glyceraldehyde 3-phosphate, enzyme form E9.0 shows 3.0% of the activity with D-glyceraldehyde 3-phosphate) [Ryzlak 1988]; erythrose 4-phosphate + phosphate + NAD+ -> ? + NADH (enzyme form E6.6 shows no activity, enzyme form E6.8 shows 1.2% of the activity with D-glyceraldehyde 3-phosphate, enzyme form E8.5 shows 25% of the actity with D-glyceraldehyde 3-phosphate, enzyme form E9.0 shows 1.5% of the activity with D-glyceraldehyde 3-phosphate) [Ryzlak 1988]; glucose + phosphate + NAD+ -> ? + NADH (enzyme form E6.6 shows no activity, enzyme form E6.8 shows 0.6% of the activity with D-glyceraldehyde 3-phosphate, enzyme form E8.5 shows 6.0% of the actity with D-glyceraldehyde 3-phosphate, enzyme form E9.0 shows 0.8% of the activity with D-glyceraldehyde 3-phosphate) [Ryzlak 1988]; propionaldehyde + phosphate + NAD+ -> propionyl phosphate + NADH (enzyme form E6.6 shows 33% of the activity with D-glyceraldehyde 3-phosphate, enzyme form E6.8 shows 12% of the activity with D-glyceraldehyde 3-phosphate, enzyme form E8.5 shows 10% of the actity with D-glyceraldehyde 3-phosphate, enzyme form E9.0 shows 0.8% of the activity with D-glyceraldehyde 3-phosphate) [Ryzlak 1988]
Substrates and products in Homo sapiens: valeraldehyde + phosphate + NAD+ -> pentanoyl phosphate + NADH (enzyme form E6.6 shows no activity, enzyme form E6.8 shows 19% of the activity with D-glyceraldehyde 3-phosphate, enzyme form E8.5 shows 18% of the actity with D-glyceraldehyde 3-phosphate, enzyme form E9.0 shows 0.9% of the activity with D-glyceraldehyde 3-phosphate) [Ryzlak 1988]; 3-phospho-D-glyceroyl phosphate + NADH -> D-glyceraldehyde 3-phosphate + phosphate + NAD+ [Heinz 1982]; D-glyceraldehyde 3-phosphate + arsenate + NAD+ -> 3-phospho-D-glyceroyl arsenate + NADH [Heinz 1982, Eby 1979]; hypoxia upregulates the glycolytic enzymes glyceraldehyde-3-phosphate dehydrogenase in endothelial cells through a 5'-hypoxic regulatory element. Cell-specific patterns of HIF-1alpha and HIF-2alpha expression lead to cell-specific gene upregulation during hypoxia; products: (not stated) [Graven 2003]; arsenate + GSH + NAD+ + glyceraldehyde 3-phosphate -> arsenite + ? [Gregus 2005]; D-glyceraldehyde 3-phosphate + phosphate + NAD+ -> 3-phospho-D-glyceroyl phosphate + NADH + H+ [Wu 2007, Kim 2007a, Omodeo-Sale 2007, Kuravsky 2007, Shchutskaya 2008, Loecken 2008, Nakajima 2007, Kim 2007b, Seo 2008]; D-glyceraldehyde 3-phosphate + phosphate + NAD+ <=> 3-phospho-D-glyceroyl phosphate + NADH + H+ [Harada 2007]; D-glyceraldehyde 3-phosphate + phosphate + NAD+ -> 3-phospho-D-glyceroyl phosphate + NADH (absolute specificity for NAD+) [Mountassif 2009]; GAPDH directly binds to cyclic adenosine diphosphoribose (cADPR), molecule docking and molecular dynamic simulations, overview. Arg234 and His179 in GAPDH might be the potential binding sites for cADPR [Zhang 2017]; interaction analysis of the purified enzyme with oligodeoxyribonucleotides, poly(dA-dU) and poly(dA-dT) substrate synthesis, overview. GAPDH, like DNA glycosylases/AP lyases, is able to cleave DNA and to remain bound with the 5'-terminal product of beta-elimination via the Schiff base-dependent bonding. But unlike DNA glycosylases/AP lyases, GAPDH forms considerably more stable complexes with the product of beta-elimination that potentially can make it inefficient as an AP lyase. Lack of the UDG activity in classical GAPDH. Disulfide bond reduction in GAPDH leads to the loss of its ability to form the adducts with AP DNA [Kosova 2015]
Cofactors in Homo sapiens: NAD+ [Lambeir 1991, Rogalski 1989, Ryzlak 1988, Tso 1985, Heinz 1982, Wang 1980, Harris 1976, Wu 2007, Kim 2007a, Omodeo-Sale 2007, Kuravsky 2007, Shchutskaya 2008, Loecken 2008, Harada 2007, Nakajima 2007, Kim 2007b, Seo 2008, Koelln 2010, Chaikuad 2011, Guido 2010, Kishimoto 2016, Arutyunova 2013, Kuravsky 2014, Maurer 2015, Zhang 2017]; NAD+ [Qvit 2016, Kunjithapatham 2015, Danshina 2016, Kosova 2015, Margaryan 2015, Ding 2021, Barinova 2017]; NADH (cofactor) [Lambeir 1991, Ryzlak 1988, Heinz 1982]; NAD+ (contains 3.0-3.5 M of NAD+ bound per mol of tetramer) [Eby 1979]; NADH (each subunit is bound to one NAD+) [Ismail 2005]; NADH [Jenkins 2006, Omodeo Sale 2005, Mountassif 2009, Arutyunova 2013, Kuravsky 2014, Kuravsky 2015, Maurer 2015, Margaryan 2015]; NAD+ (absolute specificity for NAD+) [Mountassif 2009]; NAD+ (monomer interactions with all three neighbor subunits are essential for maintaining the cooperativity of NAD+ binding exhibited by GAPD, NAD+ binding analysis, kinetics, overview) [Kuravsky 2015]; NAD+ (NAD+ binding analysis with truncated and mutant enzymes, kinetics, overview. The enzyme exhibits positive cooperativity with the saturation being reached at the NAD+/protein concentration ratio of about 20. The E96Q and E244Q substitutions do not alter the NAD+-binding behavior of dN-GAPDS significantly. The mutant proteins exhibit a well-pronounced positive cooperativity in coenzyme binding, while mutant dN-GAPDS D311N binds NAD+ noncooperatively) [Kuravsky 2015]; NAD+ (the NAD+-binding domain comprises residues 2-150) [Suzuki 2015]
Metals and ions in Homo sapiens: Zn (enzyme form E8.5 contains 0.64 gatoms of zinc per mol of enzyme, enzyme form E9.0 contain 2.76 gatom of zinc per mol of enzyme) [Ryzlak 1988]
Activators (+) in Homo sapiens: human TATA-binding protein-associated factor II 68-TEC fusion protein-dependent transcription is enhanced by GAPDH [Kim 2007a]; Ferric protoporphyrin IX (145% increase of activity at 0.04 mM ferric protoporphyrin IX after 30 min exposure to stauroporin) [Omodeo-Sale 2007]; H2O2 (186% increase of activity at 1 mM H2O2) [Omodeo-Sale 2007]; Triton X-100 [Omodeo-Sale 2007]; GAPDH functions as a coactivator with high selectivity for androgen receptor and enhances androgen receptor transactivation independent of its glycolytic activity [Harada 2007]; H2O2 (subapoptotic doses lead to strong hyperactivation, related to mild oxidative stress. U937 cells hyperactivate glyceraldehyde 3-phosphate dehydrogenase with the same timing observed for glyceraldehyde 3-phosphate dehydrogenase alterations from apoptogenic doses of H2O2) [Cerella 2009]; 20% increase of GADPH expression 3 h post concentric exercise [Vissing 2008]; doxorubicin (treatment results in increased nuclear localization of expressed wild-type GAPDH, where it protects telomeres against rapid degradation, concomitant with increased resistance to the growth-inhibitory effects of the drug) [Demarse 2009]; gemcitabine (treatment results in increased nuclear localization of expressed wild-type GAPDH, where it protects telomeres against rapid degradation, concomitant with increased resistance to the growth-inhibitory effects of the drug) [Demarse 2009]; actin (GAPDH catalytic activity is increased upon association with actin) [Arutyunova 2013]; 2-mercaptoethanol (highest activation at 1 mM) [Maurer 2015]; dithioerythritol (highest activation at 1 mM) [Maurer 2015]
Inhibitors (-) in Homo sapiens: NAD+ (competitive against NADH) [Heinz 1982]; NADH (competitive against NAD+) [Heinz 1982]; 2,3-diphosphoglycerate [Wang 1980]; ATP (noncompetitive inhibitor) [Wang 1980]; D-glyceraldehyde 3-phosphate (substrate inhibition) [Wang 1980]; NADH [Wang 1980]; NO3- (uncompetitive inhibitor with NAD+, dead end inhibitor) [Wang 1980]; iodoacetate [Eby 1979]; acetylleucine chloromethyl ketone (binds to GAPDH to modulate the conformation of the enzyme, the modified enzyme is susceptible to chymotrypsin-like protease activity, cleavage at TRp195-Arg196; irreversible inhibition, enzyme modified by acetylleucine chloromethyl ketone is deduced to be digested at the peptide bond Trp196-Arg196) [Yamaguchi 2003]; ADP (moderately inhibits arsenate reductase activity) [Gregus 2005]; ATP (moderately inhibits arsenate reductase activity) [Gregus 2005]; Koningic acid (inhibits arsenate reductase activity and activity with D-glyceraldehyde 3-phosphate, phosphate and NAD+) [Gregus 2005]; NADH (strongly inhibits arsenate reductase activity) [Gregus 2005]; CGP-3466 (deprenyl-related compound that inhibits the pro-apoptotic activity of GAPDH) [Jenkins 2006]; ferriprotoporphyrin IX (enzyme is partially inactivated through oxidation of critical thiols) [Omodeo Sale 2005]; H2O2 [Omodeo Sale 2005, Nakajima 2007, Seo 2008]; inhibited by binding to the cell membrane [Omodeo Sale 2005]; stauroporine does not inhibit stimulation of G3PD activity [Omodeo-Sale 2007]; N-acetylcysteine (5 mM N-acetylcysteine significantly reduces G3PD activation induced by both H2O2 and ferric protoporphyrin IX) [Omodeo-Sale 2007]; diepoxybutane (incubation of GAPDH with bis-electrophiles results in inhibition of its catalytic activity, but only at high concentrations of diepoxybutane) [Loecken 2008]; iodoacetamide [Loecken 2008]; not inhibited by DMSO, dibromomethane and 1,2-dibromoethane [Loecken 2008]; 1-hydroxy-2-oxo-3,3-bis(2-aminoethyl)-1-triazene [Nakajima 2007]; demethylasterriquinone B1 (binding of demethylasterriquinone B1 toGAPDH could disrupt phosphatase acting upon phosphatidylinositol lipids and thereby potentiate insulin signaling via the phosphatidylinositol-3-kinase pathway) [Kim 2007b]; ATP (inhibition is less pronounced for enzyme from sarcoma tissue as compared to normal muscle tissue) [Patra 2009]; FK506-binding protein 36 (i.e. FKBP36. The interaction between FKBP36 and GAPDH directly inhibits the catalytic activity of GAPDH. FKBP36 expression causes a significant reduction of the GAPDH level and activity in COS-7 cells. GAPDH is depleted by FKBP36 expression, particularly in the cytosolic fraction) [Jarczowski 2009]
Inhibitors (-) in Homo sapiens: anti-GAPDH immunoglobulin G in the cerebrospinal fluid of patients with multiple sclerosis inhibits GAPDH glycolytic activity (38% or 58% inhibition after incubation of GAPDH with 0.002 or 0.004 mg, respectively) [Koelln 2010]; tubulin (GAPDH catalytic activity is inhibited upon formation of a complex with tubulin) [Arutyunova 2013]; guanidine hydrochloride (unfolding of both wild type and mutant dN-GAPDS proteins is described by a single [GdnHCl]50 value. For the truncated mutant dN-GAPDS, it constitutes 1.83 M. Different mutations of dN-GAPDS alter this parameter to various extents. The most pronounced effect is observed in the case of mutants P111A, P157A, and D311N. The mutation P111A increases the value of [GdnHCl]50 by 0.43 M, the mutations P157A and D311N decrease the GdnHCl50 value by 0.36 and 0.48 M, respectively. In other mutants, the [GdnHCl]50 value is less affected or does not change, overview; unfolding of muscle isoenzyme GAPD is a two step process) [Kuravsky 2014]; 4-chloromercuribenzoate (complete inhibition at 10 mM) [Maurer 2015]; 4-hydroxymercuribenzoate (complete inhibition at 10 mM) [Maurer 2015]; 5'-AMP [Maurer 2015]; ADP [Maurer 2015]; cAMP (about 80% inhibition at 30 mM, competitive versus NAD+) [Maurer 2015]; Cu2+ (complete inhibition at 10 mM) [Maurer 2015]; D-glyceraldehyde 3-phosphate (2-mercaptoethanol protects against the inhibition) [Maurer 2015]; Hg2+ (complete inhibition at 10 mM) [Maurer 2015]; NADH (2-mercaptoethanol protects against the inhibition, but the inhibitory effect of NADH is not influenced by heavy metal ions or EDTA) [Maurer 2015]; either treatment with psiGAPDH or direct phosphorylation of GAPDH by deltaPKC decreased GAPDH tetramerization, which corresponded to reduced GAPDH glycolytic activity in vitro and ex vivo. Oxidative stress inhibits the protective GAPDH-mediated elimination of damaged mitochondria. Rational design of a peptide based on homology between deltaPKC and GAPDH [Qvit 2016]; pseudo-GAPDH (psiGAPDH peptide, an inhibitor of psiPKC-mediated GAPDH phosphorylation that does not inhibit the phosphorylation of other deltaPKC substrates. psiGAPDH peptide is also an inhibitor of GAPDH oligomerization and thus an inhibitor of GAPDH glycolytic activity. psiGAPDH peptide treatment causes damage in an ex vivo model of myocardial infarction) [Qvit 2016]; T0501_7749 (2-[2-amino-3-(4-methylphenyl)sulfonylpyrrolo[3,2-b]quinoxalin-1-yl]-1-(4-nitrophenyl)ethanol, a small-molecule, highly selective isozyme GAPDHS inhibitor, molecular docking simulations in GAPDHS and GAPDH isozymes, binding structure, overview; 2-[2-amino-3-(4-methylphenyl)sulfonylpyrrolo[3,2-b]quinoxalin-1-yl]-1-(4-nitrophenyl)ethanol, identification of a small-molecule GAPDHS inhibitor with micromolar potency and high selectivity that exerts the expected inhibitory effects on sperm glycolysis and motility. The compound causes significant reductions in the percentage of motile human sperm. Molecular docking simulations in GAPDHS and GAPDH isozymes, binding structure, overview) [Danshina 2016]
Inhibitors (-) in Homo sapiens: T0506_9350 (1-cyclohexyl-3-[4-[(4-methoxyphenyl)sulfamoyl]-2-nitroanilino]urea, a partial selective isozyme GAPDH inhibitor, binding structure, overview; 1-cyclohexyl-3-[4-[(4-methoxyphenyl)sulfamoyl]-2-nitroanilino]urea, a partial selective isozyme GAPDH inhibitor, binding structure, overview. T0506_9350 inhibition of human and mouse tGAPDHS is competitive with both D-glyceraldehyde 3-phosphate and NAD+) [Danshina 2016]; tris(2-carboxyethyl)phosphine (a reducing agent to break the disulfide bonds, inhibits formation of the GAPDH-AP DNA-borohydride-independent adduct) [Kosova 2015]
Ki in Homo sapiens: 0.6 mM for cAMP (pH and temperature not specified in the publication) [Maurer 2015]; 1 mM for 5'-AMP (pH and temperature not specified in the publication) [Maurer 2015]; 2.1 mM for ADP (pH and temperature not specified in the publication) [Maurer 2015]; inhibition kinetics [Danshina 2016]; 0.0602 mM for T0506_9350 (versus NAD+, pH and temperature not specified in the publication) [Danshina 2016]; 0.0633 mM for T0506_9350 (versus D-glyceraldehyde 3-phosphate, pH and temperature not specified in the publication) [Danshina 2016]
IC50 in Homo sapiens: 0.0012 mM for T0501_7749 (pH and temperature not specified in the publication) [Danshina 2016]; 0.0385 mM for T0501_7749 (pH and temperature not specified in the publication) [Danshina 2016]; 0.0958 mM for T0506_9350 (pH and temperature not specified in the publication) [Danshina 2016]; 0.86 mM for T0506_9350 (pH and temperature not specified in the publication) [Danshina 2016]

Enzyme: EC 1.2.1.12: glyceraldehyde-3-phosphate dehydrogenase (phosphorylating).
Class: Oxidoreductases > Acting on the aldehyde or oxo group of donors > With NAD+ or NADP+ as acceptor
Synonyms: 3-phosphoglyceraldehyde dehydrogenase, A4-GAPDH, A4-glyceraldehyde-3-phosphate dehydrogenase, AB-GAPDH, AnBn-GAPDH, AsGAPDH, At3g04120, BARS-38, CbbG, CgGAP, Clo1313_2095, complement-C3-binding protein, CP 17/CP 18, Ctherm_Gapdh, cytosolic NAD-dependent glyceraldehyde 3-P dehydrogenase, cytosolic phosphorylating glyceraldehyde-3-phosphate dehydrogenase, D-glyceraldehyde-3-phosphate dehydrogenase, D-glyceraldehyde-3-phosphate: NAD+ oxidoreductase (phosphorylating), dehydrogenase, glyceraldehyde phosphate, dihydrogenase, glyceraldehyde phosphate, EcGAPDH, EcGAPDH1, FgGAPDH, FhGAPDH, G3PD, G3PDH, Ga3P dehydrogenase, Ga3PDHase, GADPH, GAP, GAP1, gap2, GapA, GapB, GAPC, GapC-1, GapC1, GapC2, GAPCp, GAPCp1, GAPCp2, GAPD, GAPDH, GAPDH type 1, GAPDH1, GAPDH2, GAPDH3, GAPDHS, GAPDS, GAPN, GBS GAPDH, glyceraldehyde 3-phosphate dehydrogenase, glyceraldehyde 3-phosphate dehydrogenase-S, glyceraldehyde phosphate dehydrogenase (NAD), glyceraldehyde-3 phosphate dehydrogenase, glyceraldehyde-3-P-dehydrogenase, glyceraldehyde-3-phosphate dehydrogenase, glyceraldehyde-3-phosphate dehydrogenase (NAD), glyceraldehyde-3-phosphate dehydrogenase 1, glyceraldehyde-3-phosphate dehydrogenase, type I, glyceraldehyde-3-phosphate dehydrogenase-spermatogenic protein, glyceraldehyde-3-phosphate dehydrogenase-spermatogenic protein GAPDHS, glyceraldehyde-3-phosphate dehydrogenases, GPD, GPD2, Gra3PDH, GraP-DH, H.c-C3BP, hGAPDH, HsGAPDH, kmGAPDH1p, Larval antigen OVB95, Major larval surface antigen, Mtb-GAPDH, NAD+-dependent GAPDH, NAD+-dependent glyceraldehyde 3-phosphate dehydrogenase, NAD+-dependent glyceraldehyde-3-phosphate dehydrogenase, NAD+-G-3-P dehydrogenase, NAD+-GAPDH, NAD-dependent Ga3PDHase, NAD-dependent glyceraldehyde 3-phosphate dehydrogenase, NAD-dependent glyceraldehyde phosphate dehydrogenase, NAD-dependent glyceraldehyde-3-phosphate dehydrogenase, NAD-dependent non-phosphorylating glyceraldehyde-3-phosphate dehydrogenase, NAD-dependent phosphorylating glyceraldehyde-3-phosphate dehydrogenase, NAD-G3PDH, NAD-GAPDH, NADH-glyceraldehyde phosphate dehydrogenase, P-37, p-GAPDH, PfGAPDH, phosphoglyceraldehyde dehydrogenase, phosphorylating NAD+-dependent GAPDH, Plasmin receptor, Plasminogen-binding protein, plastidial glyceraldehyde-3-phosphate dehydrogenase, pmGAPDH, PyGapdh, rmGAPDH, Rv1436, somatic GAPD, somatic glyceraldehyde 3-phosphate dehydrogenase, sperm-specific GAPDS, sperm-specific glyceraldehyde 3-phosphate dehydrogenase, sperm-specific glyceraldehyde-3-phosphate dehydrogenase, TaeNAD-GAPDH, TagapC, TDH1, TDH2, TDH3, TLAb, triose phosphate dehydrogenase, UDG, uracil-DNA glycosylase, vGPD
BRENDA pathways: Entner Doudoroff pathway; glycolysis; photosynthesis
KEGG pathways: Biosynthesis of secondary metabolites; Carbon fixation in photosynthetic organisms; Glycolysis / Gluconeogenesis; Microbial metabolism in diverse environments
MetaCyc pathways: Bifidobacterium shunt; Calvin-Benson-Bassham cycle; Entner-Doudoroff pathway I; Entner-Doudoroff pathway III (semi-phosphorylative); arsenate detoxification V; formaldehyde assimilation III (dihydroxyacetone cycle); gluconeogenesis I; gluconeogenesis III; glycerol degradation to butanol; glycolysis I (from glucose 6-phosphate); glycolysis II (from fructose 6-phosphate); glycolysis III (from glucose); glycolysis IV; heterolactic fermentation; sucrose biosynthesis I (from photosynthesis); superpathway of glucose and xylose degradation
Protein in Homo sapiens: studied in [Lambeir 1991, Rogalski 1989, Ryzlak 1988, Tso 1985, Heinz 1982, Wang 1980, Eby 1979, Harris 1976, Mazzola 2003, Graven 2003, Yamaguchi 2003, Gregus 2005, Jenkins 2006, Mazzola 2005, Omodeo Sale 2005, Sojar 2005, Carujo 2006, Wu 2007, Kim 2007a, Omodeo-Sale 2007, Kuravsky 2007, Loecken 2008, Tsuchiya 2007, Kim 2007b, Seo 2008]; studied in [Mountassif 2009, Cerella 2009, Li 2009, Patra 2009, Lu 2008, Jarczowski 2009, Yang 2009, Demarse 2009, Zhou 2008, Backlund 2009, Koelln 2010, Guido 2010, Arutyunova 2013, Zhang 2017]; GAPDH (P04406) [Ismail 2005, Harada 2007, Nakajima 2007, Vissing 2008, Azam 2008, Kishimoto 2016, Maurer 2015, Qvit 2016, Kunjithapatham 2015, Kosova 2015, Suzuki 2015, Barinova 2017]; GAPDHS (O14556), GAPDH (P04406) [Shchutskaya 2008, Kuravsky 2014, Kuravsky 2015, Danshina 2016]; GAPDHS (O14556) [Chaikuad 2011, Margaryan 2015, Ding 2021]

References:
[Lambeir 1991] Lambeir, A.M.; Loiseau, A.M.; Kuntz, D.A.; Vellieux, F.M.; Michels, P.A.M.; Opperdoes, F.R. The cytosolic and glycosomal glyceraldehyde-3-phosphate dehydrogenase from Trypanosoma brucei. Kinetic properties and comparison with homologous enzymes (1991), Eur. J. Biochem., 198, 429-435.
[Rogalski 1989] Rogalski, A.A.; Steck, T.L.; Waseem, A. Association of glyceraldehyde-3-phosphate dehydrogenase with the plasma membrane of the intact human red blood cell (1989), J. Biol. Chem., 264, 6438-6446.
[Ryzlak 1988] Ryzlak, M.T.; Pietruszko, R. Heterogeneity of glyceraldehyde-3-phosphate dehydrogenase from human brain (1988), Biochim. Biophys. Acta, 954, 309-324.
[Tso 1985] Tso, J.Y.; Sun, X.H.; Kao, T.h.; Reece, K.S.; Wu, R. Isolation and characterization of rat and human glyceraldehyde-3-phosphate dehydrogenase cDNAs: genomic complexity and molecular evolution of the gene (1985), Nucleic Acids Res., 13, 2485-2502.
[Heinz 1982] Heinz, F.; Freimueller, B. Glyceraldehyde-3-phosphate dehydrogenase from human tissues (1982), Methods Enzymol., 89, 301-305.
[Wang 1980] Wang, C.S.; Alaupovic, P. Glyceraldehyde-3-phosphate dehydrogenase from human erythrocyte membranes. Kinetic mechanism and competitive substrate inhibition by glyceraldehyde 3-phosphate (1980), Arch. Biochem. Biophys., 205, 136-145.
[Eby 1979] Eby, D.; Kirtley, M.E. Isolation and characterization of glyceraldehyde-3-phosphate dehydrogenase from human erythrocyte membranes (1979), Arch. Biochem. Biophys., 198, 608-613.
[Harris 1976] Harris, J.I.; Waters, M. Glyceraldehyde-3-phosphate dehydrogenase (1976), The Enzymes, 3rd Ed. (Boyer, P. D. , ed. ), 13, 1-49.
[Mazzola 2003] Mazzola, J.L.; Sirover, M.A. Subcellular localization of human glyceraldehyde-3-phosphate dehydrogenase is independent of its glycolytic function (2003), Biochim. Biophys. Acta, 1622, 50-56.
[Graven 2003] Graven, K.K.; Bellur, D.; Klahn, B.D.; Lowrey, S.L.; Amberger, E. HIF-2alpha regulates glyceraldehyde-3-phosphate dehydrogenase expression in endothelial cells (2003), Biochim. Biophys. Acta, 1626, 10-18.
[Yamaguchi 2003] Yamaguchi, M.; Tsuchiya, Y.; Hishinuma, K.; Chikuma, T.; Hojo, H. Conformational change of glyceraldehyde-3-phosphate dehydrogenase induced by acetylleucine chloromethyl ketone is followed by unique enzymatic degradation (2003), Biol. Pharm. Bull., 26, 1648-1651.
[Gregus 2005] Gregus, Z.; Nemeti, B. The glycolytic enzyme glyceraldehyde-3-phosphate dehydrogenase works as an arsenate reductase in human red blood cells and rat liver cytosol (2005), Toxicol. Sci., 5, 859-869.
[Ismail 2005] Ismail, S.A.; Park, H.W. Structural analysis of human liver glyceraldehyde-3-phosphate dehydrogenase (2005), Acta Crystallogr. Sect. D, D61, 1508-1513.
[Jenkins 2006] Jenkins, J.L.; Tanner, J.J. High-resolution structure of human D-glyceraldehyde-3-phosphate dehydrogenase (2006), Acta Crystallogr. Sect. D, D62, 290-301.
[Mazzola 2005] Mazzola, J.L.; Sirover, M.A. Aging of human glyceraldehyde-3-phosphate dehydrogenase is dependent on its subcellular localization (2005), Biochim. Biophys. Acta, 1722, 168-174.
[Omodeo Sale 2005] Omodeo Sale, F.; Vanzulli, E.; Caielli, S.; Taramelli, D. Regulation of human erythrocyte glyceraldehyde-3-phosphate dehydrogenase by ferriprotoporphyrin IX (2005), FEBS Lett., 579, 5095-5099.
[Sojar 2005] Sojar, H.T.; Genco, R.J. Identification of glyceraldehyde-3-phosphate dehydrogenase of epithelial cells as a second molecule that binds to Porphyromonas gingivalis fimbriae (2005), FEMS Immunol. Med. Microbiol., 45, 25-30.
[Carujo 2006] Carujo, S.; Estanyol, J.M.; Ejarque, A.; Agell, N.; Bachs, O.; Pujol, M.J. Glyceraldehyde 3-phosphate dehydrogenase is a SET-binding protein and regulates cyclin B-cdk1 activity (2006), Oncogene, 25, 4033-4042.
[Wu 2007] Wu, J.; Lin, F.; Qin, Z. Sequestration of glyceraldehyde-3-phosphate dehydrogenase to aggregates formed by mutant huntingtin (2007), Acta Biochim. Biophys. Sin. (Shanghai), 39, 885-890.
[Kim 2007a] Kim, S.; Lee, J.; Kim, J. Regulation of oncogenic transcription factor hTAF(II)68-TEC activity by human glyceraldehyde-3-phosphate dehydrogenase (GAPDH) (2007), Biochem. J., 404, 197-206.
[Omodeo-Sale 2007] Omodeo-Sale, F.; Cortelezzi, L.; Riva, E.; Vanzulli, E.; Taramelli, D. Modulation of glyceraldehyde 3 phosphate dehydrogenase activity and tyr-phosphorylation of Band 3 in human erythrocytes treated with ferriprotoporphyrin IX (2007), Biochem. Pharmacol., 74, 1383-1389.
[Kuravsky 2007] Kuravsky, M.L.; Muronetz, V.I. Somatic and sperm-specific isoenzymes of glyceraldehyde-3-phosphate dehydrogenase: comparative analysis of primary structures and functional features (2007), Biochemistry, 72, 744-749.
[Shchutskaya 2008] Shchutskaya, Y.Y.; Elkina, Y.L.; Kuravsky, M.L.; Bragina, E.E.; Schmalhausen, E.V. Investigation of glyceraldehyde-3-phosphate dehydrogenase from human sperms (2008), Biochemistry, 73, 185-191.
[Loecken 2008] Loecken, E.M.; Guengerich, F.P. Reactions of glyceraldehyde 3-phosphate dehydrogenase sulfhydryl groups with bis-electrophiles produce DNA-protein cross-links but not mutations (2008), Chem. Res. Toxicol., 21, 453-458.
[Tsuchiya 2007] Tsuchiya, Y.; Okuno, Y.; Hishinuma, K.; Ezaki, A.; Okada, G.; Yamaguchi, M.; Chikuma, T.; Hojo, H. 4-Hydroxy-2-nonenal-modified glyceraldehyde-3-phosphate dehydrogenase is degraded by cathepsin G (2007), Free Radic. Biol. Med., 43, 1604-1615.
[Harada 2007] Harada, N.; Yasunaga, R.; Higashimura, Y.; Yamaji, R.; Fujimoto, K.; Moss, J.; Inui, H.; Nakano, Y. Glyceraldehyde-3-phosphate dehydrogenase enhances transcriptional activity of androgen receptor in prostate cancer cells (2007), J. Biol. Chem., 282, 22651-22661.
[Nakajima 2007] Nakajima, H.; Amano, W.; Fujita, A.; Fukuhara, A.; Azuma, Y.T.; Hata, F.; Inui, T.; Takeuchi, T. The active site cysteine of the proapoptotic protein glyceraldehyde-3-phosphate dehydrogenase is essential in oxidative stress-induced aggregation and cell death (2007), J. Biol. Chem., 282, 26562-26574.
[Kim 2007b] Kim, H.; Deng, L.; Xiong, X.; Hunter, W.D.; Long, M.C.; Pirrung, M.C. Glyceraldehyde 3-phosphate dehydrogenase is a cellular target of the insulin mimic demethylasterriquinone B1 (2007), J. Med. Chem., 50, 3423-3426.
[Seo 2008] Seo, J.; Jeong, J.; Kim, Y.M.; Hwang, N.; Paek, E.; Lee, K.J. Strategy for comprehensive identification of post-translational modifications in cellular proteins, including low abundant modifications: application to glyceraldehyde-3-phosphate dehydrogenase (2008), J. Proteome Res., 7, 587-602.
[Mountassif 2009] Mountassif, D.; Baibai, T.; Fourrat, L.; Moutaouakkil, A.; Iddar, A.; El Kebbaj, M.S.; Soukri, A. Immunoaffinity purification and characterization of glyceraldehyde-3-phosphate dehydrogenase from human erythrocytes (2009), Acta Biochim. Biophys. Sin. (Shanghai), 41, 399-406.
[Cerella 2009] Cerella, C.; DAlessio, M.; Cristofanon, S.; De Nicola, M.; Radogna, F.; Dicato, M.; Diederich, M.; Ghibelli, L. Subapoptogenic oxidative stress strongly increases the activity of the glycolytic key enzyme glyceraldehyde 3-phosphate dehydrogenase (2009), Ann. N. Y. Acad. Sci., 1171, 583-590.
[Li 2009] Li, Y.; Huang, T.; Zhang, X.; Wan, T.; Hu, J.; Huang, A.; Tang, H. Role of glyceraldehyde-3-phosphate dehydrogenase binding to hepatitis B virus posttranscriptional regulatory element in regulating expression of HBV surface antigen (2009), Arch. Virol., 154, 519-524.
[Patra 2009] Patra, S.; Ghosh, S.; Bera, S.; Roy, A.; Ray, S.; Ray, M. Molecular characterization of tumor associated glyceraldehyde-3-phosphate dehydrogenase (2009), Biochemistry (Moscow), 74, 717-727.
[Lu 2008] Lu, J.; Suzuki, T.; Lu, S.; Suzuki, N. Involvement of glyceraldehyde-3-phosphate dehydrogenase in the X-Ray resistance of HeLa cells (2008), Biosci. Biotechnol. Biochem., 72, 2432-2435.
[Vissing 2008] Vissing, K.; Overgaard, K.; Nedergaard, A.; Fredsted, A.; Schjerling, P. Effects of concentric and repeated eccentric exercise on muscle damage and calpain-calpastatin gene expression in human skeletal muscle (2008), Eur. J. Appl. Physiol., 103, 323-332.
[Azam 2008] Azam, S.; Jouvet, N.; Jilani, A.; Vongsamphanh, R.; Yang, X.; Yang, S.; Ramotar, D. Human glyceraldehyde-3-phosphate dehydrogenase plays a direct role in reactivating oxidized forms of the DNA repair enzyme APE1 (2008), J. Biol. Chem., 283, 30632-30641.
[Jarczowski 2009] Jarczowski, F.; Jahreis, G.; Erdmann, F.; Schierhorn, A.; Fischer, G.; Edlich, F. FKBP36 is an inherent multifunctional glyceraldehyde-3-phosphate dehydrogenase inhibitor (2009), J. Biol. Chem., 284, 766-773.
[Yang 2009] Yang, S.; Liu, M.; Tien, C.; Chou, S.; Chang, R. Glyceraldehyde-3-phosphate dehydrogenase (GAPDH) interaction with 3 ends of Japanese encephalitis virus RNA and colocalization with the viral NS5 protein (2009), J. Biomed. Sci., 16, 40.
[Demarse 2009] Demarse, N.A.; Ponnusamy, S.; Spicer, E.K.; Apohan, E.; Baatz, J.E.; Ogretmen, B.; Davies, C. Direct binding of glyceraldehyde 3-phosphate dehydrogenase to telomeric DNA protects telomeres against chemotherapy-induced rapid degradation (2009), J. Mol. Biol., 394, 789-803.
[Zhou 2008] Zhou, Y.; Yi, X.; Stoffer, J.B.; Bonafe, N.; Gilmore-Hebert, M.; McAlpine, J.; Chambers, S.K. The multifunctional protein glyceraldehyde-3-phosphate dehydrogenase is both regulated and controls colony-stimulating factor-1 messenger RNA stability in ovarian cancer (2008), Mol. Cancer Res., 6, 1375-1384.
[Backlund 2009] Backlund, M.; Paukku, K.; Daviet, L.; De Boer, R.A.; Valo, E.; Hautaniemi, S.; Kalkkinen, N.; Ehsan, A.; Kontula, K.K.; Lehtonen, J.Y. Posttranscriptional regulation of angiotensin II type 1 receptor expression by glyceraldehyde 3-phosphate dehydrogenase (2009), Nucleic Acids Res., 37, 2346-2358.
[Koelln 2010] Koelln, J.; Zhang, Y.; Thai, G.; Demetriou, M.; Hermanowicz, N.; Duquette, P.; Van Den Noort, S.; Qin, Y. Inhibition of glyceraldehyde-3-phosphate dehydrogenase activity by antibodies present in the cerebrospinal fluid of patients with multiple sclerosis (2010), J. Immunol., 185, 1968-1975.
[Chaikuad 2011] Chaikuad, A.; Shafqat, N.; Al-Mokhtar, R.; Cameron, G.; Clarke, A.R.; Brady, R.L.; Oppermann, U.; Frayne, J.; Yue, W.W. Structure and kinetic characterization of human sperm-specific glyceraldehyde-3-phosphate dehydrogenase, GAPDS (2011), Biochem. J., 435, 401-409.
[Guido 2010] Guido, R.; Cardoso, C.; De Moraes, M.; Andricopulo, A.; Cass, Q.; Oliva, G. Structural insights into the molecular basis responsible for the effects of immobilization on the kinetic parameters of glyceraldehyde-3-phosphate dehydrogenase from Trypanosoma cruzi and human (2010), J. Braz. Chem. Soc., 21, 1845-1853.
[Kishimoto 2016] Kishimoto, N.; Onitsuka-Kishimoto, A.; Iga, N.; Takamune, N.; Shoji, S.; Misumi, S. The C-terminal domain of glyceraldehyde 3-phosphate dehydrogenase plays an important role in suppression of tRNALys3 packaging into human immunodeficiency virus type-1 particles (2016), Biochem. Biophys. Rep., 8, 325-332 .
[Arutyunova 2013] Arutyunova, E.I.; Domnina, L.V.; Chudinova, A.A.; Makshakova, O.N.; Arutyunov, D.Y.; Muronetz, V.I. Localization of non-native D-glyceraldehyde-3-phosphate dehydrogenase in growing and apoptotic HeLa cells (2013), Biochemistry (Moscow), 78, 91-95 .
[Kuravsky 2014] Kuravsky, M.; Barinova, K.; Marakhovskaya, A.; Eldarov, M.; Semenyuk, P.; Muronetz, V.; Schmalhausen, E. Sperm-specific glyceraldehyde-3-phosphate dehydrogenase is stabilized by additional proline residues and an interdomain salt bridge (2014), Biochim. Biophys. Acta, 1844, 1820-1826 .
[Kuravsky 2015] Kuravsky, M.L.; Barinova, K.V.; Asryants, R.A.; Schmalhausen, E.V.; Muronetz, V.I. Structural basis for the NAD binding cooperativity and catalytic characteristics of sperm-specific glyceraldehyde-3-phosphate dehydrogenase (2015), Biochimie, 115, 28-34 .
[Maurer 2015] Maurer, J.; Bovo, F.; Gomes, E.; Loureiro, H.; Stevan, F.; Zawadzki-Baggio, S.; Nakano, M. Kinetic data of D-glyceraldehyde-3-phosphate dehydrogenase from HeLa cells (2015), Curr. Enzyme Inhib., 11, 124-131 .
[Zhang 2017] Zhang, K.; Sun, W.; Huang, L.; Zhu, K.; Pei, F.; Zhu, L.; Wang, Q.; Lu, Y.; Zhang, H.; Jin, H.; Zhang, L.H.; Zhang, L.; Yue, J. Identifying glyceraldehyde 3-phosphate dehydrogenase as a cyclic adenosine diphosphoribose binding protein by photoaffinity protein-ligand labeling approach (2017), J. Am. Chem. Soc., 139, 156-170 .
[Qvit 2016] Qvit, N.; Joshi, A.U.; Cunningham, A.D.; Ferreira, J.C.; Mochly-Rosen, D. Glyceraldehyde-3-phosphate dehydrogenase (GAPDH) protein-protein interaction inhibitor reveals a non-catalytic role for GAPDH oligomerization in cell death (2016), J. Biol. Chem., 291, 13608-13621 .
[Kunjithapatham 2015] Kunjithapatham, R.; Geschwind, J.F.; Devine, L.; Boronina, T.N.; OMeally, R.N.; Cole, R.N.; Torbenson, M.S.; Ganapathy-Kanniappan, S. Occurrence of a multimeric high-molecular-weight glyceraldehyde-3-phosphate dehydrogenase in human serum (2015), J. Proteome Res., 14, 1645-1656 .
[Danshina 2016] Danshina, P.; Qu, W.; Temple, B.; Rojas, R.; Miley, M.; Machius, M.; Betts, L.; OBrien, D. Structural analyses to identify selective inhibitors of glyceraldehyde 3-phosphate dehydrogenase-S, a sperm-specific glycolytic enzyme (2016), Mol. Hum. Reprod., 22, 410-426 .
[Kosova 2015] Kosova, A.A.; Khodyreva, S.N.; Lavrik, O.I. Glyceraldehyde-3-phosphate dehydrogenase (GAPDH) interacts with apurinic/apyrimidinic sites in DNA (2015), Mutat. Res., 779, 46-57 .
[Suzuki 2015] Suzuki, M.; Sasabe, J.; Miyoshi, Y.; Kuwasako, K.; Muto, Y.; Hamase, K.; Matsuoka, M.; Imanishi, N.; Aiso, S. Glycolytic flux controls D-serine synthesis through glyceraldehyde-3-phosphate dehydrogenase in astrocytes (2015), Proc. Natl. Acad. Sci. USA, 112, E2217-E2224 .
[Margaryan 2015] Margaryan, H.; Dorosh, A.; Capkova, J.; Manaskova-Postlerova, P.; Philimonenko, A.; Hozak, P.; Peknicova, J. Characterization and possible function of glyceraldehyde-3-phosphate dehydrogenase-spermatogenic protein GAPDHS in mammalian sperm (2015), Reprod. Biol. Endocrinol., 13, 15 .
[Ding 2021] Ding, X.; Wang, L.; Chen, M.; Wu, Y.; Ge, S.; Li, J.; Fan, X.; Lin, M. Sperm-specific glycolysis enzyme glyceraldehyde-3-phosphate dehydrogenase regulated by transcription factor SOX10 to promote uveal melanoma tumorigenesis (2021), Front. Cell Dev. Biol., 9, 610683 .
[Barinova 2017] Barinova, K.V.; Eldarov, M.A.; Khomyakova, E.V.; Muronetz, V.I.; Schmalhausen, E.V. Isolation of recombinant human untagged glyceraldehyde-3-phosphate dehydrogenase from E.coli producer strain (2017), Protein Expr. Purif., 137, 1-6 .